Organism: Arabidopsis thaliana
Source: AraCyc PMN 17

Reaction steps:
1. antheraxanthin + L-ascorbate => zeaxanthin + dehydroascorbate + H2O (EC 1.10.99.3)
   no enzyme is linked to this step in the database
   follows step 2
2. zeaxanthin + 2 reduced ferredoxin [iron-sulfur] cluster + 2 H+ + dioxygen => antheraxanthin + 2 oxidized ferredoxin [iron-sulfur] cluster + H2O (EC 1.14.13.90)
   enzyme: zeaxanthin epoxidase, encoded by ABA1 (AT5G67030.1)
3. violaxanthin + L-ascorbate => antheraxanthin + dehydroascorbate + H2O (EC 1.10.99.3)
   no enzyme is linked to this step in the database
   follows step 4
4. antheraxanthin + 2 reduced ferredoxin [iron-sulfur] cluster + 2 H+ + dioxygen => violaxanthin + 2 oxidized ferredoxin [iron-sulfur] cluster + H2O (EC 1.14.13.90)
   enzyme: antheraxanthin epoxidase, encoded by ABA1 (AT5G67030.1)
   follows step 2

Genes (5): ABA1, AT2G21860, NPQ1, AT2G21530, FdC1

The pathway described above is: violaxanthin, antheraxanthin and zeaxanthin interconversion

Identifier: PWY-5945
Pathway class: C40 Carotenoid Biosynthesis; Interconversions
Part of: superpathway of carotenoid biosynthesis in plants
Linked pathways: zeaxanthin -> zeaxanthin biosynthesis; violaxanthin -> abscisic acid biosynthesis
References: PMID 11779861, 24854581

Summary:
Supporting evidence for this pathway in Arabidopsis thaliana col: This pathway is on the list of Common Viridiplantae Pathways (CVP) generated for the COMET project, which includes pathways that are thought to be present in all or most Viridiplantae species including algae. All UPP pathways are automatically imported into databases regardless of Pathologic predictions. Summary from MetaCyc: General Background Carotenoids are isoprenoid pigments in the yellow to red color range. They have conjugated double bond chains of varying length with varying substituents, which determines their light absorption spectrum. They are produced by photosynthetic organisms and some non-photosynthetic fungi and bacteria. Animals, including humans, cannot synthesize carotenoids, although they are an essential source of retinoids and vitamin A. Carotenoids have diverse functions that include participation in photosynthetic light-harvesting complexes, serving as antioxidants, virulence factors, and modulation of membrane function. In photosynthetic organisms carotenoids provide protection against photooxidative stress through energy-dissipation of excess light absorbed by the antenna pigments as well as light-harvest. Plants and algae are exposed to rapidly changing light conditions and light intensities. Illumination with high light intensities has the potential to overexcite the photosynthetic pigments and the electron transport chain and induce the production of toxic reactive oxygen species. Many photoprotection mechanisms exist to prevent this problem. One of the most important protection mechanisms is the dissipation of excessive excitation energy as heat in the light-harvesting complexes of the photosystems. This process requires a structural change of the photosynthetic antenna complexes that are normally optimized for efficient light-harvesting. Enhanced heat dissipation in the antenna systems is achieved by a strong quenching of the chlorophyll a fluorescence, and has been termed non-photochemical quenching, or NPQ [PMID 24854581]. About This Pathway One of the important factors for the induction of NPQ in higher plants is the operation of the violaxanthin, antheraxanthin, zeaxanthin (VAZ) cycle. In the forward reaction of the cycle, which takes place under illumination with high light intensities, the di-epoxy xanthophyll violaxanthin is de-epoxidized to the epoxy-free xanthophyll zeaxanthin via antheraxanthin, which contains one epoxy group. In the reverse reaction, which occurs in low light condition, zeaxanthin is re-epoxidized to violaxanthin. The forward reaction is carried out by EC 1.14.15.21. The enzyme has a low pH optimum of 5.2 and requires the reduced form of ascorbate as cosubstrate. Prior to activation the enzyme is localized in the thylakoid lumen in an inactive form. After the drop of the lumenal pH to a value of around 5, due to the light-driven electron transport and the build-up of the transmembrane proton gradient, the enzyme forms an active dimer, and binds to the thylakoid membrane. The reverse reaction is catalyzed by EC 1.23.5.1. The enzyme is located at the stromal side of the thylakoid membrane and has a broad pH optimum. It is usually active at neutral or slightly basic pH values that are typical for the chloroplast stroma. It is active both during darkness and illumination, but since its rate slower by a factor of 10 than the respective de-epoxidation rate, its activity during periods of high light illumination does not inhibit the fast accumulation of zeaxanthin.
